Transport reactions in Escherichia coli (part 4 of 7)
Subsystem of Escherichia coli str. B substr. BL21(DE3) (BioModels MODEL2408040002), a genome-scale metabolic model of Escherichia coli. It holds 831 reactions and 495 genes.
The model assigns no subsystems; reactions are grouped by the KEGG pathway of their KEGG reaction, so a group may be only a fragment of its pathway.

365. Butanesulfonate transport via diffusion (extracellular to periplasm) (BUTSO3tex)
   Butanesulfonate [extracellular space] <-> Butanesulfonate [periplasm]
   Genes: ompN [ECD_01348] or phoE [ECD_00238] or ompF [ECD_00933] or ompC [ECD_02142]

366. Butanesulfonate transport via ABC system (periplasm) (BUTSO3abcpp)
   ATP [cytosol] + Butanesulfonate [periplasm] + H2O [cytosol] -> ADP [cytosol] + Butanesulfonate [cytosol] + H+ [cytosol] + Phosphate [cytosol]
   Genes: (ssuB [ECD_00937] and ssuC [ECD_00938] and ssuA [ECD_00940]) or (tauA [ECD_00315] and tauB [ECD_00316] and tauC [ECD_00317])

367. Lipoate transport via diffusion (extracellular to periplasm) (LIPOtex)
   Lipoate [extracellular space] <-> Lipoate [periplasm]
   Genes: ompF [ECD_00933] or ompN [ECD_01348] or ompC [ECD_02142] or phoE [ECD_00238]

368. Lipoate transport via proton symport (periplasm) (LIPOt2pp)
   H+ [periplasm] + Lipoate [periplasm] -> H+ [cytosol] + Lipoate [cytosol]

369. Protoheme transport via ABC system (periplasm) (PHEMEabcpp), EC 3.6.3.41
   ATP [cytosol] + H2O [cytosol] + Protoheme [cytosol] -> ADP [cytosol] + H+ [cytosol] + Protoheme [periplasm] + Phosphate [cytosol]
   Genes: ccmB [ECD_02127] and ccmC [ECD_02126] and ccmD [ECD_02125] and ccmE [ECD_02124] and ccmA [ECD_02128]

370. Protoheme transport irreversible out via diffusion (periplasm to extracellular) (PHEMEtiex)
   Protoheme [periplasm] -> Protoheme [extracellular space]

371. Beta D-galactose transport via diffusion (extracellular to periplasm) (GALBDtex)
   Beta D-Galactose [extracellular space] <-> Beta D-Galactose [periplasm]
   Genes: ompF [ECD_00933] or ompC [ECD_02142] or phoE [ECD_00238] or ompN [ECD_01348]

372. Sulfoaceate transport via diffusion (extracellular to periplasm) (SULFACtex)
   Sulfoacetate [extracellular space] <-> Sulfoacetate [periplasm]
   Genes: phoE [ECD_00238] or ompN [ECD_01348] or ompC [ECD_02142] or ompF [ECD_00933]

373. Sulfoacetate transport via ABC system (periplasm) (SULFACabcpp)
   ATP [cytosol] + H2O [cytosol] + Sulfoacetate [periplasm] -> ADP [cytosol] + H+ [cytosol] + Phosphate [cytosol] + Sulfoacetate [cytosol]
   Genes: ssuB [ECD_00937] and ssuC [ECD_00938] and ssuA [ECD_00940]

374. Copper (Cu +1) ABC transporter (periplasm) (CU1abcpp), EC 3.6.3.54
   ATP [cytosol] + Cu+ [cytosol] + H2O [cytosol] -> ADP [cytosol] + Cu+ [periplasm] + H+ [cytosol] + Phosphate [cytosol]
   Genes: copA [ECD_00435]

375. Copper (Cu+1) transport via diffusion (extracellular to periplasm) (CUtex)
   Cu+ [extracellular space] <-> Cu+ [periplasm]
   Genes: ompN [ECD_01348] or phoE [ECD_00238] or ompF [ECD_00933] or ompC [ECD_02142]

376. Mercury (Hg+2) ABC transporter (periplasm) (HG2abcpp)
   ATP [cytosol] + H2O [cytosol] + Mercury charged 2 [cytosol] -> ADP [cytosol] + H+ [cytosol] + Mercury charged 2 [periplasm] + Phosphate [cytosol]
   Genes: zntA [ECD_03318]

377. Mercury (Hg+2) transport via diffusion (extracellular to periplasm) (HG2tex)
   Mercury charged 2 [extracellular space] <-> Mercury charged 2 [periplasm]
   Genes: ompN [ECD_01348] or phoE [ECD_00238] or ompF [ECD_00933] or ompC [ECD_02142]

378. Nitric oxide transport via diffusion (extracellular to periplasm) (NOtex)
   Nitric oxide [extracellular space] <-> Nitric oxide [periplasm]
   Genes: ompN [ECD_01348] or phoE [ECD_00238] or ompF [ECD_00933] or ompC [ECD_02142]

379. NO transport (diffusion) (NOtpp)
   Nitric oxide [periplasm] <-> Nitric oxide [cytosol]
   Genes: none (spontaneous)

380. Nitrious oxide transport via diffusion (extracellular to periplasm) (N2Otex)
   Nitrous oxide [extracellular space] <-> Nitrous oxide [periplasm]
   Genes: ompN [ECD_01348] or phoE [ECD_00238] or ompF [ECD_00933] or ompC [ECD_02142]

381. Nitrious oxide transport (diffusion) (N2Otpp)
   Nitrous oxide [periplasm] <-> Nitrous oxide [cytosol]
   Genes: none (spontaneous)

382. Cronobetaine outward transport (H+ antiport) (CTBTt2rpp)
   Crotonobetaine [periplasm] + H+ [periplasm] <-> Crotonobetaine [cytosol] + H+ [cytosol]
   Genes: proP [ECD_03982]

383. Phenethylamine transport via diffusion (extracellular to periplasm) (PEAMNtex)
   Phenethylamine [extracellular space] <-> Phenethylamine [periplasm]
   Genes: ompN [ECD_01348] or phoE [ECD_00238] or ompF [ECD_00933] or ompC [ECD_02142]

384. Phenethylacetaldehyde transport via diffusion (extracellular to periplasm) (PACALDtex)
   Phenylacetaldehyde [extracellular space] <-> Phenylacetaldehyde [periplasm]
   Genes: ompN [ECD_01348] or phoE [ECD_00238] or ompF [ECD_00933] or ompC [ECD_02142]

385. Phenylacetaldehyde reversible transport via proton symport (periplasm) (PACALDt2rpp)
   H+ [periplasm] + Phenylacetaldehyde [periplasm] <-> H+ [cytosol] + Phenylacetaldehyde [cytosol]

386. Cyanide transport via diffusion (extracellular to periplasm) (CYANtex)
   Hydrogen cyanide [extracellular space] <-> Hydrogen cyanide [periplasm]
   Genes: ompN [ECD_01348] or phoE [ECD_00238] or ompF [ECD_00933] or ompC [ECD_02142]

387. Sulfite transport via diffusion (extracellular to periplasm) (SO3tex)
   Sulfite [extracellular space] <-> Sulfite [periplasm]
   Genes: ompN [ECD_01348] or phoE [ECD_00238] or ompF [ECD_00933] or ompC [ECD_02142]

388. Thiocyanate transport via diffusion (extracellular to periplasm) (TCYNTtex)
   Thiocyanate [extracellular space] <-> Thiocyanate [periplasm]
   Genes: ompN [ECD_01348] or phoE [ECD_00238] or ompF [ECD_00933] or ompC [ECD_02142]

389. L-methionine S-oxide diffusion (extracellular) (METSOX1tex)
   L-Methionine Sulfoxide [extracellular space] <-> L-Methionine Sulfoxide [periplasm]
   Genes: ompN [ECD_01348] or phoE [ECD_00238] or ompF [ECD_00933] or ompC [ECD_02142]

390. L-methionine S-oxide transport via ABC system (periplasm) (METSOX1abcpp)
   ATP [cytosol] + H2O [cytosol] + L-Methionine Sulfoxide [periplasm] -> ADP [cytosol] + H+ [cytosol] + L-Methionine Sulfoxide [cytosol] + Phosphate [cytosol]

391. L-methionine R-oxide diffusion (extracellular) (METSOX2tex)
   L-methionine-R-sulfoxide [extracellular space] <-> L-methionine-R-sulfoxide [periplasm]
   Genes: ompN [ECD_01348] or phoE [ECD_00238] or ompF [ECD_00933] or ompC [ECD_02142]

392. L-methionine R-oxide transport via ABC system (periplasm) (METSOX2abcpp)
   ATP [cytosol] + H2O [cytosol] + L-methionine-R-sulfoxide [periplasm] -> ADP [cytosol] + H+ [cytosol] + L-methionine-R-sulfoxide [cytosol] + Phosphate [cytosol]

393. 3UMP transport via diffusion (extracellular to periplasm) (3UMPtex)
   3 UMP [extracellular space] <-> 3 UMP [periplasm]
   Genes: ompN [ECD_01348] or phoE [ECD_00238] or ompF [ECD_00933] or ompC [ECD_02142]

394. 3GMP transport via diffusion (extracellular to periplasm) (3GMPtex)
   Guanosine 3 phosphate [extracellular space] <-> Guanosine 3 phosphate [periplasm]
   Genes: ompN [ECD_01348] or phoE [ECD_00238] or ompF [ECD_00933] or ompC [ECD_02142]

395. Dopamine transport via diffusion (extracellular to periplasm) (DOPAtex)
   Dopamine [extracellular space] <-> Dopamine [periplasm]
   Genes: ompN [ECD_01348] or phoE [ECD_00238] or ompF [ECD_00933] or ompC [ECD_02142]

396. 4-hydroxyphenylacetaldehyde transport via diffusion (extracellular to periplasm) (4HOXPACDtex)
   4-Hydroxyphenylacetaldehyde [extracellular space] <-> 4-Hydroxyphenylacetaldehyde [periplasm]
   Genes: ompN [ECD_01348] or phoE [ECD_00238] or ompF [ECD_00933] or ompC [ECD_02142]

397. Ethanolamine transport via diffusion (extracellular) (ETHAtex)
   Ethanolamine [extracellular space] <-> Ethanolamine [periplasm]
   Genes: ompN [ECD_01348] or phoE [ECD_00238] or ompF [ECD_00933] or ompC [ECD_02142]

398. Ethanolamine transport in via proton symport (ETHAt2pp)
   Ethanolamine [periplasm] + H+ [periplasm] -> Ethanolamine [cytosol] + H+ [cytosol]

399. Glycerophosphserine transport via diffusion (extracellular to periplasm) (G3PStex)
   Glycerophosphoserine [extracellular space] <-> Glycerophosphoserine [periplasm]
   Genes: ompN [ECD_01348] or phoE [ECD_00238] or ompF [ECD_00933] or ompC [ECD_02142]

400. Sn-glycerol-3-phosphoserine transport via ABC system (periplasm) (G3PSabcpp)
   ATP [cytosol] + Glycerophosphoserine [periplasm] + H2O [cytosol] -> ADP [cytosol] + Glycerophosphoserine [cytosol] + H+ [cytosol] + Phosphate [cytosol]
   Genes: ugpB [ECD_03302] and ugpC [ECD_03299] and ugpE [ECD_03300] and ugpA [ECD_03301]

401. N-acetyl-D-galactosamine 1-phosphate transport via diffusion (extracellular to periplasm) (ACGAL1Ptex)
   N-Acetyl-D-galactosamine 1-phosphate [extracellular space] <-> N-Acetyl-D-galactosamine 1-phosphate [periplasm]
   Genes: ompN [ECD_01348] or phoE [ECD_00238] or ompF [ECD_00933] or ompC [ECD_02142]

402. N-acetyl-D-galactosamine transport via diffusion (extracellular to periplasm) (ACGALtex)
   N-Acetyl-D-galactosamine [extracellular space] <-> N-Acetyl-D-galactosamine [periplasm]
   Genes: ompN [ECD_01348] or phoE [ECD_00238] or ompF [ECD_00933] or ompC [ECD_02142]

403. N-Acetyl-D-galactosamine transport via PEP:Pyr PTS (periplasm) (ACGALptspp)
   N-Acetyl-D-galactosamine [periplasm] + Phosphoenolpyruvate [cytosol] -> N Acetyl D galactosamine 6 phosphate [cytosol] + Pyruvate [cytosol]
   Genes: ECD_02998 and ECD_02999 and ECD_03000 and ECD_03001 and ECD_03002

404. D-glucuronate 1-phosphate transport via diffusion (extracellular to periplasm) (GLCUR1Ptex)
   D-Glucuronate 1-phosphate [extracellular space] <-> D-Glucuronate 1-phosphate [periplasm]
   Genes: ompN [ECD_01348] or phoE [ECD_00238] or ompF [ECD_00933] or ompC [ECD_02142]

405. UDP-D-glucuronate transport via diffusion (extracellular to periplasm) (UDPGLCURtex)
   UDP-D-glucuronate [extracellular space] <-> UDP-D-glucuronate [periplasm]
   Genes: ompN [ECD_01348] or phoE [ECD_00238] or ompF [ECD_00933] or ompC [ECD_02142]

406. Isethionate transport via diffusion (extracellular to periplasm) (ISETACtex)
   Isethionic acid [extracellular space] <-> Isethionic acid [periplasm]
   Genes: ompN [ECD_01348] or phoE [ECD_00238] or ompF [ECD_00933] or ompC [ECD_02142]

407. Isethionate transport via ABC system (periplasm) (ISETACabcpp)
   ATP [cytosol] + H2O [cytosol] + Isethionic acid [periplasm] -> ADP [cytosol] + H+ [cytosol] + Isethionic acid [cytosol] + Phosphate [cytosol]
   Genes: (tauB [ECD_00316] and tauA [ECD_00315] and tauC [ECD_00317]) or (ssuC [ECD_00938] and ssuB [ECD_00937] and ssuA [ECD_00940])

408. UDPglucose transport via diffusion (extracellular to periplasm) (UDPGtex)
   UDPglucose [extracellular space] <-> UDPglucose [periplasm]
   Genes: ompN [ECD_01348] or phoE [ECD_00238] or ompF [ECD_00933] or ompC [ECD_02142]

409. UDPgalactose transport via diffusion (extracellular to periplasm) (UDPGALtex)
   UDPgalactose [extracellular space] <-> UDPgalactose [periplasm]
   Genes: ompC [ECD_02142] or ompF [ECD_00933] or ompN [ECD_01348] or phoE [ECD_00238]

410. N-acetyl-D-glucosamine 1-phosphate transport via diffusion (extracellular to periplasm) (ACGAM1Ptex)
   N-Acetyl-D-glucosamine 1-phosphate [extracellular space] <-> N-Acetyl-D-glucosamine 1-phosphate [periplasm]
   Genes: ompN [ECD_01348] or phoE [ECD_00238] or ompF [ECD_00933] or ompC [ECD_02142]

411. UDP-N-acetyl-D-glucosamine transport via diffusion (extracellular to periplasm) (UACGAMtex)
   UDP-N-acetyl-D-glucosamine [extracellular space] <-> UDP-N-acetyl-D-glucosamine [periplasm]
   Genes: ompN [ECD_01348] or phoE [ECD_00238] or ompF [ECD_00933] or ompC [ECD_02142]

412. UDP-N-acetyl-D-galactosamine transport via diffusion (extracellular to periplasm) (UDPACGALtex)
   UDP-N-acetyl-D-galactosamine [extracellular space] <-> UDP-N-acetyl-D-galactosamine [periplasm]
   Genes: ompN [ECD_01348] or phoE [ECD_00238] or ompF [ECD_00933] or ompC [ECD_02142]

413. Methanesulfonate transport via diffusion (extracellular to periplasm) (MSO3tex)
   Methanesulfonate [extracellular space] <-> Methanesulfonate [periplasm]
   Genes: ompN [ECD_01348] or phoE [ECD_00238] or ompF [ECD_00933] or ompC [ECD_02142]

414. Methanesulfonate transport via ABC system (periplasm) (MSO3abcpp)
   ATP [cytosol] + H2O [cytosol] + Methanesulfonate [periplasm] -> ADP [cytosol] + H+ [cytosol] + Methanesulfonate [cytosol] + Phosphate [cytosol]
   Genes: ssuA [ECD_00940] and ssuB [ECD_00937] and ssuC [ECD_00938]

415. GlcNAc-anhMurNAc tripeptide transport in via proton symport (periplasm) (AGM3Pt2pp)
   N-Acetyl-D-glucosamine(anhydrous)N-Acetylmuramyl-tripeptide [periplasm] + H+ [periplasm] -> N-Acetyl-D-glucosamine(anhydrous)N-Acetylmuramyl-tripeptide [cytosol] + H+ [cytosol]
   Genes: ampG [ECD_00384]

416. GlcNAc-anhMurNAc tetrapeptide transport in via proton symport (periplasm) (AGM4Pt2pp)
   N-Acetyl-D-glucosamine(anhydrous)N-Acetylmuramyl-tetrapeptide [periplasm] + H+ [periplasm] -> N-Acetyl-D-glucosamine(anhydrous)N-Acetylmuramyl-tetrapeptide [cytosol] + H+ [cytosol]
   Genes: ampG [ECD_00384]

417. Silver transport out via proton antiport (AGt3)
   Silver [cytosol] + H+ [extracellular space] -> Silver [extracellular space] + H+ [cytosol]
   Genes: cusF [ECD_00534] and cusC [ECD_00533] and cusB [ECD_00535] and cusA [ECD_00536]

418. Glycerol-2-phosphate transport via diffusion (extracellular to periplasm) (GLYC2Ptex)
   Glycerol 2-phosphate [extracellular space] <-> Glycerol 2-phosphate [periplasm]
   Genes: ompN [ECD_01348] or phoE [ECD_00238] or ompF [ECD_00933] or ompC [ECD_02142]

419. Sn-Glycerol 2-phosphate transport via ABC system (periplasm) (GLYC2Pabcpp)
   ATP [cytosol] + Glycerol 2-phosphate [periplasm] + H2O [cytosol] -> ADP [cytosol] + Glycerol 2-phosphate [cytosol] + H+ [cytosol] + Phosphate [cytosol]
   Genes: ugpE [ECD_03300] and ugpC [ECD_03299] and ugpB [ECD_03302] and ugpA [ECD_03301]

420. Phospho-L-serine transport via diffusion (extracellular to periplasm) (PSERtex)
   O-Phospho-L-serine [extracellular space] <-> O-Phospho-L-serine [periplasm]
   Genes: ompN [ECD_01348] or phoE [ECD_00238] or ompF [ECD_00933] or ompC [ECD_02142]

421. Ribose 5-phosphate transport via diffusion (extracellular to periplasm) (R5Ptex)
   Alpha-D-Ribose 5-phosphate [extracellular space] <-> Alpha-D-Ribose 5-phosphate [periplasm]
   Genes: ompN [ECD_01348] or phoE [ECD_00238] or ompF [ECD_00933] or ompC [ECD_02142]

422. Phospho-L-threonine transport via diffusion (extracellular to periplasm) (THRPtex)
   L-Threonine O-3-phosphate [extracellular space] <-> L-Threonine O-3-phosphate [periplasm]
   Genes: ompN [ECD_01348] or phoE [ECD_00238] or ompF [ECD_00933] or ompC [ECD_02142]

423. Phopho-L-tyrosine transport via diffusion (extracellular to periplasm) (TYRPtex)
   Phosphotyrosine [extracellular space] <-> Phosphotyrosine [periplasm]
   Genes: ompN [ECD_01348] or phoE [ECD_00238] or ompF [ECD_00933] or ompC [ECD_02142]

424. Coprogen unloaded secretion (CPGNUtpp)
   Coprogen unloaded (no Fe(III)) [cytosol] + H+ [periplasm] -> Coprogen unloaded (no Fe(III)) [periplasm] + H+ [cytosol]

425. Coprogen unloaded secretion (extracellular) (CPGNUtex)
   Coprogen unloaded (no Fe(III)) [periplasm] + H+ [periplasm] -> Coprogen unloaded (no Fe(III)) [extracellular space] + H+ [cytosol]

426. N-Acetyl-D-glucosamine transport via diffusion (extracellular to periplasm) (ACGAtex)
   N-Acetyl-D-glucosamine [extracellular space] <-> N-Acetyl-D-glucosamine [periplasm]
   Genes: ompN [ECD_01348] or phoE [ECD_00238] or ompF [ECD_00933] or ompC [ECD_02142]

427. N-Acetyl-D-glucosamine transport via PEP:Pyr PTS  (periplasm) (ACGAptspp)
   N-Acetyl-D-glucosamine [periplasm] + Phosphoenolpyruvate [cytosol] -> N-Acetyl-D-glucosamine 6-phosphate [cytosol] + Pyruvate [cytosol]
   Genes: (ptsH [ECD_02315] and ptsI [ECD_02316] and crr [ECD_02317] and ptsG [ECD_01097]) or (ptsI [ECD_02316] and ptsH [ECD_02315] and nagE [ECD_00636])

428. Fatty acid (dodecanoate) transport via facilitated irreversible diffusion (extracellular to periplasm) (DDCAtexi)
   Dodecanoate (n-C12:0) [extracellular space] -> Dodecanoate (n-C12:0) [periplasm]
   Genes: fadL [ECD_02268]

429. Fatty-acid-CoA ligase (dodecanoate transport via vectoral Co-A coupling) (FACOAL120t2pp)
   ATP [cytosol] + Coenzyme A [cytosol] + Dodecanoate (n-C12:0) [periplasm] + H+ [periplasm] -> AMP [cytosol] + Dodecanoyl-CoA (n-C12:0CoA) [cytosol] + H+ [cytosol] + Diphosphate [cytosol]
   Genes: fadK [ECD_01670] or fadD [ECD_01775]

430. Tetradecanoate transport via facilitated irreversible diffusion (extracellular to periplasm) (TTDCAtexi)
   Tetradecanoate (n-C14:0) [extracellular space] -> Tetradecanoate (n-C14:0) [periplasm]
   Genes: fadL [ECD_02268]

431. Fatty-acid-CoA ligase (tetradecanoate transport via vectoral Co-A coupling) (FACOAL140t2pp)
   ATP [cytosol] + Coenzyme A [cytosol] + H+ [periplasm] + Tetradecanoate (n-C14:0) [periplasm] -> AMP [cytosol] + H+ [cytosol] + Diphosphate [cytosol] + Tetradecanoyl-CoA (n-C14:0CoA) [cytosol]
   Genes: fadK [ECD_01670] or fadD [ECD_01775]

432. Hexadecanoate transport via facilitated irreversible diffusion (extracellular to periplasm) (HDCAtexi)
   Hexadecanoate (n-C16:0) [extracellular space] -> Hexadecanoate (n-C16:0) [periplasm]
   Genes: fadL [ECD_02268]

433. Fatty-acid-CoA ligase (hexadecanoate transport via vectoral Co-A coupling) (FACOAL160t2pp)
   ATP [cytosol] + Coenzyme A [cytosol] + H+ [periplasm] + Hexadecanoate (n-C16:0) [periplasm] -> AMP [cytosol] + H+ [cytosol] + Palmitoyl-CoA (n-C16:0CoA) [cytosol] + Diphosphate [cytosol]
   Genes: fadK [ECD_01670] or fadD [ECD_01775]

434. Octadecanoate transport via facilitated irreversible diffusion (extracellular to periplasm) (OCDCAtexi)
   Octadecanoate (n-C18:0) [extracellular space] -> Octadecanoate (n-C18:0) [periplasm]
   Genes: fadL [ECD_02268]

435. Fatty-acid-CoA ligase (octadecanoate transport via vectoral Co-A coupling) (FACOAL180t2pp)
   ATP [cytosol] + Coenzyme A [cytosol] + H+ [periplasm] + Octadecanoate (n-C18:0) [periplasm] -> AMP [cytosol] + H+ [cytosol] + Diphosphate [cytosol] + Stearoyl-CoA (n-C18:0CoA) [cytosol]
   Genes: fadK [ECD_01670] or fadD [ECD_01775]

436. Octadecenoate (n-C18:1) transport via facilitated irreversible diffusion (extracellular to periplasm) (OCDCEAtexi)
   Octadecenoate (n-C18:1) [extracellular space] -> Octadecenoate (n-C18:1) [periplasm]
   Genes: fadL [ECD_02268]

437. Fatty-acid-CoA ligase (octadecenoate transport via vectoral Co-A coupling) (FACOAL181t2pp)
   ATP [cytosol] + Coenzyme A [cytosol] + H+ [periplasm] + Octadecenoate (n-C18:1) [periplasm] -> AMP [cytosol] + H+ [cytosol] + Octadecenoyl-CoA (n-C18:1CoA) [cytosol] + Diphosphate [cytosol]
   Genes: fadD [ECD_01775] or fadK [ECD_01670]

438. Glucose 6-phosphate transport via diffusion (extracellular to periplasm) (G6Ptex)
   D-Glucose 6-phosphate [extracellular space] <-> D-Glucose 6-phosphate [periplasm]
   Genes: ompN [ECD_01348] or phoE [ECD_00238] or ompF [ECD_00933] or ompC [ECD_02142]

439. Glucose-6-phosphate transport via phosphate antiport (periplasm) (G6Pt6_2pp)
   D-Glucose 6-phosphate [periplasm] + 2 Phosphate [cytosol] -> D-Glucose 6-phosphate [cytosol] + 2 Phosphate [periplasm]
   Genes: uhpT [ECD_03550]

440. Molybdate transport via diffusion (extracellular to periplasm) (MOBDtex)
   Molybdate [extracellular space] <-> Molybdate [periplasm]
   Genes: ompN [ECD_01348] or phoE [ECD_00238] or ompF [ECD_00933] or ompC [ECD_02142]

441. Molybdate transport via ABC system (periplasm) (MOBDabcpp), EC 3.6.3.29
   ATP [cytosol] + H2O [cytosol] + Molybdate [periplasm] -> ADP [cytosol] + H+ [cytosol] + Molybdate [cytosol] + Phosphate [cytosol]
   Genes: (cysU [ECD_02324] and cysA [ECD_02322] and cysW [ECD_02323] and sbp [ECD_03802]) or (cysW [ECD_02323] and cysP [ECD_02325] and cysA [ECD_02322] and cysU [ECD_02324])

442. Nickel transport via diffusion (extracellular to periplasm) (NI2tex)
   Nickel [extracellular space] <-> Nickel [periplasm]
   Genes: ompN [ECD_01348] or phoE [ECD_00238] or ompF [ECD_00933] or ompC [ECD_02142]

443. Nickel transport via ABC system (uptake, periplasm) (NI2uabcpp), EC 3.6.3.24
   ATP [cytosol] + H2O [cytosol] + Nickel [periplasm] -> ADP [cytosol] + H+ [cytosol] + Nickel [cytosol] + Phosphate [cytosol]
   Genes: (nikB [ECD_03326] and nikA [ECD_03325] and nikE [ECD_03329] and nikD [ECD_03328] and nikC [ECD_03327]) or mgtA [ECD_04110]

444. Nickle (Ni+2) ABC transporter (periplasm) (NI2abcpp), EC 3.6.3.24
   ATP [cytosol] + H2O [cytosol] + Nickel [cytosol] -> ADP [cytosol] + H+ [cytosol] + Nickel [periplasm] + Phosphate [cytosol]
   Genes: zntA [ECD_03318]

445. Nickel (+2) transport in via permease (no H+) (NI2tpp)
   Nickel [periplasm] -> Nickel [cytosol]
   Genes: corA [ECD_03692]

446. Nickle (Ni+2) transport out via proton antiport (periplasm) (NI2t3pp)
   H+ [periplasm] + Nickel [cytosol] -> H+ [cytosol] + Nickel [periplasm]
   Genes: fieF [ECD_03800] or zitB [ECD_00705]

447. Sodium proton antiporter (H:NA is 1.5) (periplasm) (NAt3_1p5pp)
   3 H+ [periplasm] + 2 Sodium [cytosol] -> 3 H+ [cytosol] + 2 Sodium [periplasm]
   Genes: nhaB [ECD_01161]

448. Sodium proton antiporter (H:NA is 2) (periplasm) (NAt3_2pp)
   2 H+ [periplasm] + Sodium [cytosol] -> 2 H+ [cytosol] + Sodium [periplasm]
   Genes: nhaA [ECD_00018]

449. Ammonia reversible transport (periplasm) (NH4tpp)
   Ammonium [periplasm] <-> Ammonium [cytosol]
   Genes: amtB [ECD_00403] (can also be spontaneous)

450. Phosphate transport via ABC system (uptake, periplasm) (PIuabcpp), EC 3.6.3.27
   ATP [cytosol] + H2O [cytosol] + Phosphate [periplasm] -> ADP [cytosol] + H+ [cytosol] + 2 Phosphate [cytosol]
   Genes: pstS [ECD_03612] and pstB [ECD_03609] and pstC [ECD_03611] and pstA [ECD_03610]

451. Ferrichrome transport via ton system (extracellular) (FECRMtonex)
   Ferrichrome [extracellular space] + H+ [periplasm] -> Ferrichrome [periplasm] + H+ [cytosol]
   Genes: exbB [ECD_02880] and tonB [ECD_01226] and exbD [ECD_02879] and fhuA [ECD_00149]

452. Ferrichrome transport via ABC system (periplasm) (FECRMabcpp), EC 3.6.3.34
   ATP [cytosol] + Ferrichrome [periplasm] + H2O [cytosol] -> ADP [cytosol] + Ferrichrome [cytosol] + H+ [cytosol] + Phosphate [cytosol]
   Genes: fhuD [ECD_00151] and fhuB [ECD_00152] and fhuC [ECD_00150]

453. Aerobactin transport via ton system (extracellular) (ARBTNtonex)
   Aerobactin [extracellular space] + H+ [periplasm] -> Aerobactin [periplasm] + H+ [cytosol]

454. Aerobactin transport via ABC system (periplasm) (ARBTNabcpp)
   Aerobactin [periplasm] + ATP [cytosol] + H2O [cytosol] -> ADP [cytosol] + Aerobactin [cytosol] + H+ [cytosol] + Phosphate [cytosol]
   Genes: fhuB [ECD_00152] and fhuC [ECD_00150] and fhuD [ECD_00151]

455. Adenosylcobalamin transport via ABC system (periplasm) (ADOCBLabcpp)
   Adenosylcobalamin [periplasm] + ATP [cytosol] + H2O [cytosol] -> Adenosylcobalamin [cytosol] + ADP [cytosol] + H+ [cytosol] + Phosphate [cytosol]
   Genes: btuF [ECD_00157] and btuD [ECD_01678] and btuC [ECD_01680]

456. Crotonobetaine transport via ABC system (periplasm) (CTBTabcpp)
   ATP [cytosol] + Crotonobetaine [periplasm] + H2O [cytosol] -> ADP [cytosol] + Crotonobetaine [cytosol] + H+ [cytosol] + Phosphate [cytosol]
   Genes: proV [ECD_02533] and proW [ECD_02534] and proX [ECD_02535]

457. Hydrogen peroxide transport via diffusion (external) (H2O2tex)
   Hydrogen peroxide [extracellular space] <-> Hydrogen peroxide [periplasm]
   Genes: ompN [ECD_01348] or phoE [ECD_00238] or ompF [ECD_00933] or ompC [ECD_02142]

458. Adenine transport via diffusion (extracellular to periplasm) (ADEtex)
   Adenine [extracellular space] <-> Adenine [periplasm]
   Genes: ompN [ECD_01348] or phoE [ECD_00238] or ompF [ECD_00933] or ompC [ECD_02142]

459. Adenine transport via proton symport (reversible) (periplasm) (ADEt2rpp)
   Adenine [periplasm] + H+ [periplasm] <-> Adenine [cytosol] + H+ [cytosol]
   Genes: adeP [ECD_03598] or xanP [ECD_03512] or adeQ [ECD_03548]

460. Adenosine transport via diffusion (extracellular to periplasm) (ADNtex)
   Adenosine [extracellular space] <-> Adenosine [periplasm]
   Genes: tsx [ECD_00359]

461. Adenosine transport in via proton symport (periplasm) (ADNt2pp_copy1)
   Adenosine [periplasm] + H+ [periplasm] -> Adenosine [cytosol] + H+ [cytosol]
   Genes: nupG [ECD_02794] or nupC [ECD_02302]

462. L-alanine transport via diffusion (extracellular to periplasm) (ALAtex)
   L-Alanine [extracellular space] <-> L-Alanine [periplasm]
   Genes: ompC [ECD_02142] or phoE [ECD_00238] or ompN [ECD_01348] or ompF [ECD_00933]

463. L-alanine transport via ABC system (periplasm) (ALAabcpp)
   L-Alanine [periplasm] + ATP [cytosol] + H2O [cytosol] -> ADP [cytosol] + L-Alanine [cytosol] + H+ [cytosol] + Phosphate [cytosol]
   Genes: livJ [ECD_03309] and livM [ECD_03305] and livF [ECD_03303] and livG [ECD_03304] and livH [ECD_03306]

464. L-alanine export via facilited diffusion (ALAtpp)
   L-Alanine [cytosol] -> L-Alanine [periplasm]
   Genes: alaE [ECD_02526]

465. L-alanine transport in via sodium symport (periplasm) (ALAt4pp)
   L-Alanine [periplasm] + Sodium [periplasm] -> L-Alanine [cytosol] + Sodium [cytosol]
   Genes: yaaJ [ECD_00007]

466. L-alanine transport in via proton symport (periplasm) (ALAt2pp)
   L-Alanine [periplasm] + H+ [periplasm] -> L-Alanine [cytosol] + H+ [cytosol]
   Genes: cycA [ECD_04080] or dtpC [ECD_04001]

467. Beta-alanine transport via diffusion (extracellular to periplasm) (BALAtex)
   Beta-Alanine [extracellular space] <-> Beta-Alanine [periplasm]
   Genes: ompN [ECD_01348] or phoE [ECD_00238] or ompF [ECD_00933] or ompC [ECD_02142]

468. Beta-alanine transport in via proton symport (periplasm) (BALAt2pp)
   Beta-Alanine [periplasm] + H+ [periplasm] -> Beta-Alanine [cytosol] + H+ [cytosol]
   Genes: cycA [ECD_04080]

469. D-Alanine transport via diffusion (extracellular to periplasm) (DALAtex)
   D-Alanine [extracellular space] <-> D-Alanine [periplasm]
   Genes: ompN [ECD_01348] or phoE [ECD_00238] or ompF [ECD_00933] or ompC [ECD_02142]

470. D-alanine transport in via proton symport (periplasm) (DALAt2pp)
   D-Alanine [periplasm] + H+ [periplasm] -> D-Alanine [cytosol] + H+ [cytosol]
   Genes: cycA [ECD_04080]

471. AMP transport via diffusion (extracellular to periplasm) (AMPtex)
   AMP [extracellular space] <-> AMP [periplasm]
   Genes: ompF [ECD_00933] or ompC [ECD_02142] or phoE [ECD_00238] or ompN [ECD_01348]

472. L-arabinose transport via diffusion (extracellular to periplasm) (ARBtex)
   L-Arabinose [extracellular space] <-> L-Arabinose [periplasm]
   Genes: ompN [ECD_01348] or phoE [ECD_00238] or ompF [ECD_00933] or ompC [ECD_02142]

473. L-arabinose transport via proton symport (periplasm) (ARBt2rpp)
   L-Arabinose [periplasm] + H+ [periplasm] <-> L-Arabinose [cytosol] + H+ [cytosol]
   Genes: araE [ECD_02689]

474. L-arabinose transport via proton antiport (periplasm) (ARBt3ipp)
   L-Arabinose [cytosol] + H+ [periplasm] -> L-Arabinose [periplasm] + H+ [cytosol]
   Genes: ydeA [ECD_01485]

475. L-arabinose transport via ABC system (periplasm) (ARBabcpp), EC 3.6.3.17
   L-Arabinose [periplasm] + ATP [cytosol] + H2O [cytosol] -> ADP [cytosol] + L-Arabinose [cytosol] + H+ [cytosol] + Phosphate [cytosol]
   Genes: araF [ECD_01869] and araH [ECD_01867] and araG [ECD_01868]

476. L-ascorbate transport via diffusion (extracellular to periplasm) (ASCBtex)
   L-Ascorbate [extracellular space] <-> L-Ascorbate [periplasm]
   Genes: ompN [ECD_01348] or phoE [ECD_00238] or ompF [ECD_00933] or ompC [ECD_02142]

477. L-ascorbate transport via PEP:Pyr PTS (periplasm) (ASCBptspp)
   L-Ascorbate [periplasm] + Phosphoenolpyruvate [cytosol] -> L-ascorbate-6-phosphate [cytosol] + Pyruvate [cytosol]
   Genes: ptsI [ECD_02316] and ulaA [ECD_04060] and ulaC [ECD_04062] and ptsH [ECD_02315] and ulaB [ECD_04061]

478. Fe(III)hydroxamine transport via ton system (extracellular) (FE3HOXtonex)
   Fe(III)hydroxamate [extracellular space] + H+ [periplasm] -> Fe(III)hydroxamate [periplasm] + H+ [cytosol]
   Genes: exbB [ECD_02880] and tonB [ECD_01226] and exbD [ECD_02879] and fhuA [ECD_00149]

479. Ferric-dicitrate transport via ABC system (periplasm) (FE3HOXabcpp)
   ATP [cytosol] + Fe(III)hydroxamate [periplasm] + H2O [cytosol] -> ADP [cytosol] + Fe(III)hydroxamate [cytosol] + H+ [cytosol] + Phosphate [cytosol]
   Genes: fhuD [ECD_00151] and fhuC [ECD_00150] and fhuB [ECD_00152]

480. S-methyl-L-methionine transport via diffusion (extracellular to periplasm) (MMETtex)
   S-Methyl-L-methionine [extracellular space] <-> S-Methyl-L-methionine [periplasm]
   Genes: ompN [ECD_01348] or phoE [ECD_00238] or ompF [ECD_00933] or ompC [ECD_02142]

481. Iron (III) transport via diffusion (extracellular to periplasm) (FE3tex)
   Fe3+ [extracellular space] <-> Fe3+ [periplasm]
   Genes: ompN [ECD_01348] or phoE [ECD_00238] or ompF [ECD_00933] or ompC [ECD_02142]

482. Iron (III) transport via ABC system (periplasm to cytoplasm) (FE3abcpp), EC 3.6.3.30
   ATP [cytosol] + Fe3+ [periplasm] + H2O [cytosol] -> ADP [cytosol] + Fe3+ [cytosol] + H+ [cytosol] + Phosphate [cytosol]

483. Magnesium (Mg+2) transport via diffusion (extracellular to periplasm) (MG2tex)
   Magnesium [extracellular space] <-> Magnesium [periplasm]
   Genes: ompN [ECD_01348] or phoE [ECD_00238] or ompF [ECD_00933] or ompC [ECD_02142]